Organism: Homo sapiens
Cofactors: Calcium, Chloride ion
EC: 3.2.1.1

Reactions catalysed
Glycogen => Dextrin

Enzyme or complex: Alpha-amylase 1 (AMY1A, UniProt P04745)